APOC4: pathway-derived functional interactions
Reactome functional interaction network. Organism: Homo sapiens.

- APOC4 is functionally linked, without direction, to [same complex, shared input] APOB, APOBR, APOC1, LSR, VLDLR.